# UxuR regulon

Organism: Actinobacillus succinogenes 130Z
Source: RegPrecise 3
Regulator type: Transcription factor
Regulation mode: repressor
Size: 9 genes in 3 operons
Method: comparative genomics reconstruction; positions are relative to the first gene's start codon

Regulated operons:
- uxaA-kdgK-eda. Site: ACATTGGTTGACGAATTT at -227 (score 5.2). Genes: uxaA (Asuc_0154): Altronate hydrolase (EC 4.2.1.7); kdgK (Asuc_0153): 2-dehydro-3-deoxygluconate kinase (EC 2.7.1.45); eda (Asuc_0152): 2-dehydro-3-deoxyphosphogluconate aldolase (EC 4.1.2.14).
- uxuQ-uxuM-lfaA-uxuR-uxuA. Sites: AAAATGGTATACCGATTT at -171 (score 5.2); ATATTGGTTTACCAATTA at -56 (score 5.9). Genes: uxuQ (Asuc_0147): predicted glucuronate TRAP transporter, small subunit; uxuM (Asuc_0148): predicted glucuronate TRAP transporter, large subunit; lfaA (Asuc_0149): Alpha-glucosidase (EC 3.2.1.20); uxuR (Asuc_0150): Hexuronate utilization operon transcriptional repressor UxuR; uxuA (Asuc_0151): Mannonate dehydratase (EC 4.2.1.8).
- uxuP. Sites: TAATTGGTAAACCAATAT at -200 (score 5.8); AAATCGGTATACCATTTT at -85 (score 5.1). Genes: uxuP (Asuc_0146): predicted glucuronate TRAP transporter, periplasmic subunit.

Biological process: Glucuronate utilization
Effector: Glucuronate
Regulator family: GntR/Others
Regulator locus tag: Asuc_0150
Regulog: UxuR - Pasteurellales
